Organism: Homo sapiens

Regulation collected from pathway and interaction resources:
1. Signalling regulators without a cited paper, each activates [this gene product]: PRKACA [KEGG]
2. FOXP3 (Forkhead box protein P3) regulates transcription of [this gene product] [HTRIdb; PMID 20554955]

Intercellular roles and location: intracellular, receptor
NetPath pathways: Thymic stromal lymphopoietin (TSLP)

Target: KDM3B
Identifier: Q7LBC6
Protein name: Lysine-specific demethylase 3B